C1b-C2a:X+X+*-*+*+O0:*-*
KEGG reaction class RC00337 (atom-type changes at the reaction centre, the different atoms and the matched atoms)

[Substrate-product pairs]
  Formaldehyde / Dichloromethane
  Formaldehyde / Bromochloromethane

[Reactions]
  Dichloromethane + H2O <=> Formaldehyde + 2 Hydrochloric acid (R00603)
  Bromochloromethane + H2O <=> Formaldehyde + Bromide + Cl- + 2 H+ (R03523)

[Pathways]
  Chloroalkane and chloroalkene degradation (rn00625)
  Microbial metabolism in diverse environments (rn01120)

[Orthologs]
  dichloromethane dehalogenase [EC:4.5.1.3] (K17070)
